Gene cluster studied by experiment.
Organism: Bacteroides cellulosilyticus
Genome: CP012801.1, 5289963-5307396
Loci: BcellWH2_04089-BcellWH2_04095
Evidence: RNA-Seq
PMID: 23976882

Genes in order:

BcellWH2_04089, 1-1551 (+): CAZyme, PL1_2
BcellWH2_04090 (pemA_2), 1581-2882 (+): CAZyme, CE8
BcellWH2_04091, 3144-6398 (+): transporter, TC 1.B.14.6.1
BcellWH2_04092, 6411-8486 (+): SusD family protein
BcellWH2_04093, 8514-10160 (+): Fibronectin type III domain protein
BcellWH2_04094 (xyl3A_7), 10366-12960 (+): CAZyme, GH3
BcellWH2_04095 (todS_24), 12989-17434 (-): transcription factor, HTH_AraC,HTH_AraC,HTH_AraC,DBD-SUPERFAMILY + 0036286,DBD-SUPERFAMILY + 0035607,DBD-SUPERFAMILY + 0035607

This is glycosaminoglycan degradation locus of Bacteroides cellulosilyticus (PUL0550).